FEZ2 (fasciculation and elongation protein zeta 2 (zygin II))
Signalling relations curated in SPIKE. Organism: Homo sapiens.

Upstream: ATR regulates (effect not stated) FEZ2 by phosphorylation. Stokes et al (Comb Lab) [Stokes 2007, PMID 18077418]
Interacts with: GORASP2 (IP) [PMID 16713569]; NEK1 (Y2H) [PMID 17145710]